EC 2.7.2.3, phosphoglycerate kinase (SABIO-RK enzyme)
Other names: ATP:3-phospho-D-glycerate 1-phosphotransferase; PGK; 3-PGK; ATP-3-phospho-D-glycerate-1-phosphotransferase; ATP:D-3-phosphoglycerate 1-phosphotransferase; 3-phosphoglycerate kinase; 3-phosphoglycerate phosphokinase; 3-phosphoglyceric acid kinase; 3-phosphoglyceric acid phosphokinase; 3-phosphoglyceric kinase; glycerate 3-phosphate kinase; glycerophosphate kinase; phosphoglyceric acid kinase; phosphoglyceric kinase; phosphoglycerokinase
Class: Transferases > Transferring phosphorous-containing groups > Phosphotransferases with a carboxyl group as acceptor

Reactions measured:
- Glycerate 3-phosphate + ATP <-> Glycerate 1,3-bisphosphate + ADP
- Glycerate 3-phosphate + GTP <-> Glycerate 1,3-bisphosphate + GDP
- Glycerate 3-phosphate + ddCTP <-> Glycerate 1,3-bisphosphate + ddCDP
- Glycerate 3-phosphate + dCTP <-> Glycerate 1,3-bisphosphate + dCDP
- Glycerate 1,3-bisphosphate + dADP <-> Glycerate 3-phosphate + dATP
- Glycerate 3-phosphate + beta-L-2',3'-Dideoxy-3'-thiacytidine-triphosphate <-> Glycerate 1,3-bisphosphate + beta-L-2',3'-Dideoxy-3'-thiacytidine-diphosphate
- Glycerate 1,3-bisphosphate + TDP <-> Glycerate 3-phosphate + dTTP
- Glycerate 1,3-bisphosphate + L-ddCDP <-> Glycerate 3-phosphate + L-ddCTP
- Glycerate 3-phosphate + CTP <-> Glycerate 1,3-bisphosphate + CDP
- Glycerate 1,3-bisphosphate + 2'-Fluoro-5-methyl-beta-L-arabinofuranosyluracil-diphosphate <-> Glycerate 3-phosphate + 2'-Fluoro-5-methyl-beta-L-arabinofuranosyluracil-triphosphate
- Glycerate 1,3-bisphosphate + 2'-Fluoro-5-methyl-beta-D-arabinofuranosyluracil-diphosphate <-> Glycerate 3-phosphate + 2'-Fluoro-5-methyl-beta-D-arabinofuranosyluracil-triphosphate
- Glycerate 3-phosphate + ITP <-> Glycerate 1,3-bisphosphate + IDP
- ATP + 3-Phospho-D-glycerate <-> ADP + 3-Phospho-D-glyceroyl phosphate
- ATP + (2R,3R,4R,5R)-2-(6-aminopurin-9-yl)-5-(phosphoarsonoethyl)oxolane-3,4-diol <-> ADP + (2RS)-4-Arsono-2-hydroxybutanoate
- ATP + 2-Hydroxy-4-phosphonobutyric acid <-> ADP + 1-Phospho-2-hydroxy-4-phosphonobutyric acid
- Glycerate 3-phosphate + UTP <-> Glycerate 1,3-bisphosphate + UDP
- 3-Phospho-D-glycerate + SL-ATP <-> 3-Phospho-D-glyceroyl phosphate + SL-ADP
- ATP + (2RS)-4-Arsono-2-hydroxybutanoate <-> ADP + (2RS)-4-Arsono-2-hydroxybutanoyl phosphate
- GTP + 3-Phospho-D-glycerate <-> GDP + 3-Phospho-D-glyceroyl phosphate
- Glycerate 3-phosphate + (R)-ATP-alpha-S <-> Glycerate 1,3-bisphosphate + (R)-ADP-alpha-S
- Glycerate 3-phosphate + (S)-ATP-alpha-S <-> Glycerate 1,3-bisphosphate + (S)-ADP-alpha-S
- Glycerate 3-phosphate + (R)-ATP-beta-S <-> Glycerate 1,3-bisphosphate + (R)-ADP-beta-S
- Glycerate 3-phosphate + (S)-ATP-beta-S <-> Glycerate 1,3-bisphosphate + (S)-ADP-beta-S
- Glycerate 3-phosphate + Adenosine 5-O-(3-thiotriphosphate) <-> ADP + Glycerate 1-(gamma-S),3-bisphosphate
- ITP + 3-Phospho-D-glycerate <-> IDP + 3-Phospho-D-glyceroyl phosphate